Preautophagosomal structure membrane
Organism: Homo sapiens
Source: UniProt location, location

Members (13):
- ATG12, ATG14, ATG16L1, ATG2A, ATG2B, ATG5, ATG9A, ATG9B, RAB1B, RAB33B, STBD1, WIPI1, WIPI2